Organism: Saccharomyces cerevisiae S288C
EC: 3.1.3.12
Location: Cytoplasm
General function: Involved in catalytic activity
Specific function: Phosphatase catalytic subunit of the trehalose synthase complex that catalyzes the production of trehalose from glucose-6- phosphate and UDP-glucose in a two step process

## Reactions
Uridine diphosphate glucose + alpha-D-glucose 6 phosphate => Uridine 5'-diphosphate + Trehalose 6-phosphate
Trehalose 6-phosphate + water <=> Trehalose + phosphate
water + Trehalose 6-phosphate => phosphate + Trehalose

## Pathways
Starch and sucrose metabolism (PW002481); Starch and sucrose metabolism (ec00500)

## Metabolites
Trehalose; Trehalose 6-phosphate; Uridine diphosphate glucose; Uridine 5'-diphosphate; water; phosphate; alpha-D-glucose 6 phosphate

## Gene Ontology
Function: catalytic activity
Process: metabolic process; primary metabolic process; carbohydrate metabolic process; oligosaccharide metabolic process; disaccharide metabolic process; trehalose metabolic process; trehalose biosynthetic process

## References
PMID 8444170, PMID 9169867, PMID 1656215, PMID 2546763, PMID 9194697, PMID 9837904, PMID 11875433, PMID 14562095, PMID 14562106, PMID 15665377, PMID 17563356, PMID 18407956

Protein: Trehalose-phosphatase (TPS2, YDR074W, UniProt P31688); also called Trehalose synthase complex catalytic subunit TPS2, Trehalose-6-phosphate phosphatase, TPP